Reaction: Lobelanine = (-)-lobeline
Not balanced or not checked.

The same reaction in each source database:
- KEGG: Lobelanine <=> Lobeline
- ModelSEED: 2 H+ + Lobelanine = Lobeline

Names: R08424

Source identifiers: KEGG R08424, ModelSEED rxn12074
MetaNetX MNXR111969
